(-)-Sabinene
KEGG compound C20242
Also called: (1S,5S)-1-Isopropyl-4-methylenebicyclo[3.1.0]hexane

[Properties]
* Formula: C10H16
* Exact mass: 136.1252
* Mol weight: 136.234

[Reactions]
* Geranyl diphosphate <=> (-)-Sabinene + Diphosphate (R09965, EC 4.2.3.109)

[Classification]
* Lipids > PR  Prenol lipids > PR01 Isoprenoids > PR0102 C10 isoprenoids (monoterpenes) > PR010212 Bicyclic monoterpenoids

[Cross-references]
* PubChem: 163311985
* LIPIDMAPS: LMPR0102120035
* PDB-CCD: SNE[PDBj]
